Participants:
- 5-methyl-CTP [5-methyl-CTP(4−)]: CHEBI:142795; formula C10H14N3O14P3, charge -4; SMILES Cc1cn([C@@H]2O[C@H](COP(=O)([O-])OP(=O)([O-])OP(=O)([O-])[O-])[C@@H](O)[C@H]2O)c(=O)nc1N
- H2O [water]: CHEBI:15377; formula H2O, charge 0; SMILES O
- 5-methyl-CMP [5-methyl-CMP(2−)]: CHEBI:142796; formula C10H14N3O8P, charge -2; SMILES Cc1cn([C@@H]2O[C@H](COP(=O)([O-])[O-])[C@@H](O)[C@H]2O)c(=O)nc1N
- diphosphate [diphosphate(3−)]: CHEBI:33019; formula HO7P2, charge -3; SMILES O=P([O-])([O-])OP(=O)([O-])O
- H(+) [hydron]: CHEBI:15378; formula H, charge 1; SMILES [H+]
Reaction SMILES (left to right): CC1=CN([C@@H]2O[C@H](COP(=O)([O-])OP(=O)([O-])OP(=O)([O-])[O-])[C@@H](O)[C@H]2O)C(=O)N=C1N.[H]O[H]>>CC1=CN([C@@H]2O[C@H](COP(=O)([O-])[O-])[C@@H](O)[C@H]2O)C(=O)N=C1N.O=P([O-])([O-])OP(=O)([O-])O.[H+]
Status: approved, chemically balanced.

Enzymes curated in Swiss-Prot (3 proteins, 3 organisms):
- Bacillus subtilis (strain 168): maf, dTTP/UTP pyrophosphatase (Q02169; experimental; PMID:24210219)
- Escherichia coli (strain K12): yhdE, dTTP/UTP pyrophosphatase (P25536; experimental; PMID:24210219)
- Homo sapiens (Human): ASMTL, Probable bifunctional dTTP/UTP pyrophosphatase/methyltransferase protein (O95671; experimental; PMID:24210219)

Literature: PMID:24210219

These participants make up RHEA:58732: 5-methyl-CTP + H2O = 5-methyl-CMP + diphosphate + H(+)
Gene Ontology function: GO:0047429 nucleoside triphosphate diphosphatase activity
Specific form of: a ribonucleoside 5'-triphosphate + H2O = a ribonucleoside 5'-phosphate + diphosphate + H(+) (RHEA:23996)
